DENN domain-containing protein 4
KEGG ortholog K20163
Symbol: DENND4

Functional classification
KEGG Orthology (KO) > Brite Hierarchies > Protein families: genetic information processing > Membrane trafficking
Membrane trafficking > Protein recycling > Rab GTPases and associated proteins > Other Rab GTPase associated proteins

Genes in model organisms
Homo sapiens (human): DENND4A, DENND4C, DENND4B
Mus musculus (house mouse): Dennd4a, Dennd4b, Dennd4c
Drosophila melanogaster (fruit fly): Crag
Caenorhabditis elegans (nematode): denn-4
Rattus norvegicus (rat): Dennd4c, Dennd4a, Dennd4b
Danio rerio (zebrafish): dennd4a, dennd4c, dennd4b

Cross-references
GO: 0005085

References
Yoshimura S et al. Family-wide characterization of the DENN domain Rab GDP-GTP exchange factors. J Cell Biol 191:367-81 (2010) doi:10.1083/jcb.201008051
